Regulon: LexA regulon
Species: Granulibacter bethesdensis CGDNIH1
Database: RegPrecise 3
Biological process: SOS response
Effector: DNA damage
Regulator family: LexA
Regulator locus tag: GbCGDNIH1_0816
Regulog: LexA - Rhodospirillales
Regulator type: Transcription factor
Regulation mode: repressor
Size: 5 genes in 5 operons
Method: comparative genomics reconstruction; positions are relative to the first gene's start codon

Regulated operons:
Operon PF04055
  Site: GTTCATTCATTGTTC at -71 (score 4.6)
  PF04055 (GbCGDNIH1_1856): Radical SAM domain protein
Operon lexA
  Site: GTTGCCCGTTTGTTC at -62 (score 4.3)
  lexA (GbCGDNIH1_0816): SOS-response repressor and protease LexA (EC 3.4.21.88)
Operon recA
  Site: GAACATATTATGAAC at -108 (score 2.5)
  recA (GbCGDNIH1_1384): Recombinase A
Operon uvrA
  Site: GAACTTTTCCAGAAC at 25 (score 1.1)
  uvrA (GbCGDNIH1_1221): Excinuclease ABC subunit A
Operon parC
  Site: AAACGGAACGTGAAC at -9 (score 0.2)
  parC (GbCGDNIH1_0995): Topoisomerase IV subunit A (EC 5.99.1.-)
